MNXR195383: (R)-acetoin racemase

Reaction: (S)-acetoin = (R)-acetoin
Mass and charge balanced.
Compounds:
- (S)-acetoin (MNXM1137654; chebi:15687), C4H8O2, charge 0, SMILES CC(=O)[C@H](C)O
- (R)-acetoin (MNXM664; chebi:15686), C4H8O2, charge 0, SMILES CC(=O)[C@@H](C)O
EC numbers: 5.1.2.4 (acetoin racemase)

The same reaction in each source database:
- BiGG ARSR: S-acetoin = R  Acetoin C4H8O2
- KEGG R02949 ((R)-acetoin racemase): (R)-Acetoin <=> (S)-Acetoin
- MetaCyc ACETOIN-RACEMASE-RXN: (S)-acetoin = (R)-acetoin
- Rhea 12092: (S)-acetoin = (R)-acetoin
